RF biosynthesis pathway and the chemical structure of related compounds
A Novel Mechanism for Nitrosative Stress Tolerance Dependent on GTP Cyclohydrolase II Activity Involved in Riboflavin Synthesis of Yeast. Khairul Anam, et al. Sci Rep. 2020;10:6015. PMC7138843, F2

The RF biosynthesis pathway and the chemical structure of related compounds. (A) The RF biosynthesis pathway in S. cerevisiae. Protein names: Rib1, GTP cyclohydrolase II; Rib2, bifunctional DRAP deaminase; Rib3, 3,4-dihydroxy-2-butanone-4-phosphate synthase; Rib4, lumazine synthase; Rib5, riboflavin synthase; Rib7, 2,5-diamino-6-(ribosylamino)-4(3 H)-pyrimidinone 5′-phosphate reductase. Metabolite names: DARP, 2,5-diamino-6-(5-phospho-d-ribosylamino)pyrimidin-4(3 H)-one; DARIP, 2,5-diamino-6-(5-phospho-d-ribitylamino)pyrimidin-4(3 H)-one; APRIU, 5-amino-6-(5′-phospho-d-ribitylamino)uracil; ARIU, 5-amino-6-(1-d-ribitylamino)uracil; R5P, D-ribulose 5-phosphate; DHBP, L-3,4-dihydroxybutan-2-one 4-phosphate; DMRL, 6,7-dimethyl-8-(d-ribityl)lumazine. The chemical structure of (B) TAPO.
